# KIF23
Organism: Homo sapiens
Identifier: Q02241
Protein name: Kinesin-like protein KIF23

Regulation collected from pathway and interaction resources:
- AURKB (Aurora kinase B) activates KIF23 [HPRD, Kinexus, PhosphoSite, RLIMS-P, SPIKE, Wang, iPTMnet, phosphoELM; PMID 16461284, 19203582, 20451386, 25512391, 30728176, 15630414, 15854913]
- LATS1 (Serine/threonine-protein kinase LATS1) acts on KIF23 [PhosphoSite, iPTMnet; PMID 22580824, 25658096, 25786116]
- PLK1 (Serine/threonine-protein kinase PLK1) acts on KIF23 [HPRD, PhosphoPoint, REACH, Reactome; PMID 8524282, 24244223]
- CDC14A (Dual specificity protein phosphatase CDC14A) acts on KIF23 [DEPOD; PMID 15282614]
- PRC1 (Protein regulator of cytokinesis 1) activates KIF23 [SIGNOR; PMID 15297875]
- Signalling regulators without a cited paper, each activates KIF23: BIRC5, CDCA8, INCENP [Wang]
- Signalling regulators without a cited paper, each acts on KIF23: LATS2, STK38 [PhosphoSite, iPTMnet]
- AR (Androgen receptor) regulates transcription of KIF23 [HTRIdb; PMID 20610535]
- CUX1 (Homeobox protein cut-like 1) activates (majority of sources) or inhibits KIF23 [ExTRI, HTRI, HTRIdb, Pavlidis2021, TFactS, DoRothEA confidence D; PMID 19015243]
- CUX1 (Protein CASP) activates (majority of sources) or inhibits KIF23 [ExTRI, HTRI, HTRIdb, Pavlidis2021, TFactS, DoRothEA confidence D; PMID 19015243]
- E2F1 (Transcription factor E2F1) induces transcription of KIF23 [ARACNe-GTEx, DoRothEA-A, ExTRI, HTRI, HTRIdb, NTNU.Curated, Pavlidis2021, TFactS, DoRothEA confidence A; PMID 19015243]
- TP53 (Cellular tumor antigen p53) represses transcription of KIF23 [ExTRI, NTNU.Curated; PMID 23650552]
- hsa-miR-331 targets the mRNA of KIF23 [miRecords; PMID 19996289]
- hsa-miR-373-3p targets the mRNA of KIF23 [miRecords; PMID 15685193]
- hsa-miR-424-5p targets the mRNA of KIF23 [miRTarBase; PMID 19956200]
- Dephosphorylation at Thr8 by CDC14A [DEPOD; PMID 15282614]
- Dephosphorylation at Thr450 by CDC14A [DEPOD; PMID 15282614]
- Phosphorylation at Ser708 by AURKB [PhosphoSite]
- Phosphorylation at Ser714 by AURKB [PhosphoSite, phosphoELM; PMID 15854913]
- Phosphorylation at Ser716 by LATS1 [PhosphoSite]; STK38 [PhosphoSite]; LATS2 [PhosphoSite]
- Phosphorylation at Ser812 by AURKB [HPRD, PhosphoSite, RLIMS-P; PMID 20451386]
- Phosphorylation at Ser814 by LATS1 [PhosphoSite]; STK38 [PhosphoSite]; LATS2 [PhosphoSite]
- Phosphorylation at Ser911 by AURKB [HPRD, KEA, PhosphoSite, phosphoELM; PMID 16461284]
- Binding partners, no direction known: ARF3 [HPRD, Lit-BM-17, SPIKE; PMID 10506747, 16713569]; ARF6 [BioGRID, IntAct, Lit-BM-17; PMID 22522702, 22580824]; FYCO1 [SPIKE; PMID 20562859]; RACGAP1 [HINT, HPRD, IntAct, Lit-BM-17, Wang; PMID 11782313, 18201571, 22580824, 26496610, 32203420, 33961781, 35271311, 11942621]; YWHAB [DOMINO, HINT, HPRD, IntAct, SPIKE; PMID 15324660, 17353931, 26496610, 33961781, 35271311, 36931259, 17145710]; YWHAG [BioGRID, DOMINO, HINT, HPRD, IntAct, SPIKE; PMID 25658096, 15324660, 17353931, 20451386, 26496610, 33961781, 35271311, 36931259, 17145710]; YWHAQ [HINT, IntAct, SPIKE; PMID 15161933, 17353931, 33961781, 35271311, 36931259, 17145710]; YWHAZ [HINT, IntAct, Lit-BM-17, SPIKE; PMID 14676191, 15161933, 20451386, 22580824, 33961781, 35271311, 36931259]

Intercellular roles and location: intracellular